Type: complex
Organism: Homo sapiens

Curated causal relations that act on it:
1. HAUS1 (HAUS augmin-like complex subunit 1) is a component of [this complex].
  Evidence (PMID 19369198; Homo sapiens, HeLa cell): Here, by using mass spectrometry, we identified the full human augmin complex of 8 subunits and show that it interacts with the gamma-tubulin ring complex (gamma-TuRC)
2. HAUS2 (HAUS augmin-like complex subunit 2) is a component of [this complex].
  Evidence (PMID 19369198; Homo sapiens, HeLa cell): Here, by using mass spectrometry, we identified the full human augmin complex of 8 subunits and show that it interacts with the gamma-tubulin ring complex (gamma-TuRC)
3. HAUS3 (HAUS augmin-like complex subunit 3) is a component of [this complex].
  Evidence (PMID 19369198; Homo sapiens, HeLa cell): Here, by using mass spectrometry, we identified the full human augmin complex of 8 subunits and show that it interacts with the gamma-tubulin ring complex (gamma-TuRC)
4. HAUS4 (HAUS augmin-like complex subunit 4) is a component of [this complex].
  Evidence (PMID 19369198; Homo sapiens, HeLa cell): Here, by using mass spectrometry, we identified the full human augmin complex of 8 subunits and show that it interacts with the gamma-tubulin ring complex (gamma-TuRC)
5. HAUS5 (HAUS augmin-like complex subunit 5) is a component of [this complex].
  Evidence (PMID 19369198; Homo sapiens, HeLa cell): Here, by using mass spectrometry, we identified the full human augmin complex of 8 subunits and show that it interacts with the gamma-tubulin ring complex (gamma-TuRC)
6. HAUS6 (HAUS augmin-like complex subunit 6) is a component of [this complex].
  Evidence (PMID 19369198; Homo sapiens, HeLa cell): Here, by using mass spectrometry, we identified the full human augmin complex of 8 subunits and show that it interacts with the gamma-tubulin ring complex (gamma-TuRC)
7. HAUS7 (HAUS augmin-like complex subunit 7) is a component of [this complex].
  Evidence (PMID 19369198; Homo sapiens, HeLa cell): Here, by using mass spectrometry, we identified the full human augmin complex of 8 subunits and show that it interacts with the gamma-tubulin ring complex (gamma-TuRC)
8. HAUS8 (HAUS augmin-like complex subunit 8) is a component of [this complex].
  Evidence (PMID 19369198; Homo sapiens, HeLa cell): Here, by using mass spectrometry, we identified the full human augmin complex of 8 subunits and show that it interacts with the gamma-tubulin ring complex (gamma-TuRC)

Regulated entity: HAUS complex
Identifier: SIGNOR-C281
Members: HAUS5, HAUS3, HAUS6, HAUS1, HAUS7, HAUS8, HAUS4, HAUS2